Decitabine
organism not stated, Comparative Toxicogenomics Database, MeSH D000077209

Decitabine results in decreased activity of protein:
- DNMT1 (PMID 19577553)

Effects on cell and tissue processes:
- Decitabine results in decreased DNA methylation (PMID 15206490, 15494297, 1703037)
- Decitabine affects regulation of DNA methylation (PMID 23423710)
